PARD6A (Homo sapiens): relations recorded in PhosphoSitePlus

PARD6A has its phosphorylation controlled by PRKCI [PMID 21406692, 21983960, 22424773, 22617229, 23186163, 23249950 and 3 more]; PRKCZ [PMID 21406692, 21983960, 22424773, 22617229, 23186163, 23249950 and 3 more].